A biochemical reaction

Equation:
beta-Sitosterol + NADPH + H+ + Oxygen <=> Stigmasterol + NADP+ + 2 H2O

Compounds:
H2O (C00001, H2O)
NADPH (C00005, C21H30N7O17P3)
NADP+ (C00006, C21H29N7O17P3)
Oxygen (C00007, O2)
H+ (C00080, H)
beta-Sitosterol (C01753, C29H50O)
Stigmasterol (C05442, C29H48O)

Substrate-product pairs:
NADPH / NADP+ (RC00001)
beta-Sitosterol / Stigmasterol (RC01886)

Pathways:
Steroid biosynthesis (map00100)
Metabolic pathways (map01100)
Biosynthesis of secondary metabolites (map01110)

The reaction described above: beta-sitosterol,NADPH:oxygen oxidoreductase (22,23-dehydrogenating)
KEGG reaction R07489

Enzymes:
sterol 22-desaturase (EC 1.14.19.41)

Orthologs:
sterol 22-desaturase (CYP710A, K09832): Arabidopsis CYP710A3, CYP710A4, CYP710A2, CYP710A1

Cross-references:
RHEA: 46579
